A biochemical reaction

Equation:
Reactive black 5 + Hydrogen peroxide <=> Oxidized reactive black 5 + 2 H2O

Compounds:
  H2O (C00001, H2O)
  Hydrogen peroxide (C00027, H2O2)
  Reactive black 5 (C16001, C26H21N5O19S6. 4Na)
  Oxidized reactive black 5 (C16002)

The reaction described above: reactive-black-5:hydrogen-peroxide oxidoreductase
KEGG reaction R07612

Enzymes:
  versatile peroxidase (EC 1.11.1.16)
